MNXR191736: reaction in the MetaNetX namespace

Reaction: dichlorocarbene (MNXM1107420) + 2 H2O (WATER) = 3 H(+) (MNXM1) + formate (MNXM39) + 2 chloride (MNXM735978)
Mass and charge balanced.
Compounds:
- dichlorocarbene (MNXM1107420; chebi:51370), CCl2, charge 0, SMILES Cl[C]Cl
- H2O (WATER; mnx:WATER), H2O, charge 0, SMILES [H]O[H]
- H(+) (MNXM1; mnx:PROTON), H, charge 1, SMILES [H+]
- formate (MNXM39; chebi:15740), CHO2, charge -1, SMILES [H]C(=O)[O-]
- chloride (MNXM735978; chebi:17996), Cl, charge -1, SMILES [Cl-]

The same reaction in each source database:
- MetaCyc RXN-8408: dichlorocarbene + 2 H2O => 3 H+ + formate + 2 chloride
